kievitone biosynthesis (MetaCyc pathway; reactions matched in BKMS-react)

- 2'-hydroxydaidzein reductase (EC 1.3.1.51): 2'-Hydroxygenistein + NADPH = 2'-Hydroxydihydrogenistein + NADP+
   note: natural substrates
   ids: MetaCyc RXN-7224; BRENDA BS5939
-  (EC 2.5.1): 2'-hydroxygenistein + prenyl diphosphate = 2,3-dehydrokievitone + diphosphate
   note: natural substrates
   ids: MetaCyc RXN-7226
- no enzyme assigned: dalbergioidin + prenyl diphosphate = kievitone + diphosphate
   note: natural substrates
   ids: MetaCyc RXN-7225
- no enzyme assigned: H+ + 2,3-dehydrokievitone + NADPH = kievitone + NADP+
   note: natural substrates
   ids: MetaCyc RXN-7227
Gene names in square brackets are Swiss-Prot proteins with that EC number.